Schematic representation of metabolic Insulin signaling pathway used for the steady state analysis
A steady state analysis indicates that negative feedback regulation of PTP1B by Akt elicits bistability in insulin-stimulated GLUT4 translocation. Lopamudra Giri, et al. Theor Biol Med Model. 2004;1:2-2. PMC516236, F2

Schematic representation of metabolic Insulin signaling pathway used for the steady state analysis. Nomenclature: I, Insulin; X, unbound surface insulin receptor; XI, unphosphorylated once-bound surface receptor; XIP, phosphorylated once-bound surface receptor; XI2P, phosphorylated twice-bound surface receptor; Xi represents intracellular receptor pool; XIPi and XI2Pi are internalized form of XIP and XI2P; phosphatase PTP catalyzes the dephosphorylation of AP, XIP, XIPi and XI2Pi. A, unphosphorylated IRS-1; AP, phosphorylated IRS-1; B, inactive PI3-kinase; APB, phosphorylated IRS-1 and PI3-kinase complex; CP3, lipid PI[3,4,5]P3; CP2, lipid PI[4,5]P2; CP2', lipid PI[3,4]P2; phosphatase SHIP2 catalyzes dephosphorylation of CP3 to form CP2', phosphatase PTEN catalyzes dephosphorylation of CP3 to form CP2; F, inactive Akt and PKC-ς; FP, phosphorylated Akt and PKC-ς; E8 dephosphorylates FP; E6 phosphorylates CP2' to form CP3; FP activates GLUT4 from intracellular location to plasma membrane. GC and GM represent GLUT4 in cytoplasm and on plasma membrane respectively. Kd1 to Kd3 are dissociation constants; Kd4 and Kd5 are distribution coefficients; Kmr, Km, Km1to Km8 are Michaelis-Menten constants; k, kp, kd, ks, k0, k1 to k13 are reaction rates as shown in the figure.
